Organism: Brucella abortus biovar 1 (strain 9-941)

Member: L-erythrulose-1-phosphate isomerase, gene eryH (BruAb2_0363), UniProt P0C119, EC 5.3.1.33
  L-erythrulose 1-phosphate = D-erythrulose 4-phosphate [RHEA:49588]
  Location: Cytoplasm
  Function: Catalyzes the isomerization of D-erythrulose-4P to L-erythrulose-1P.
  Evidence for the pathway: by similarity

Pathway: erythritol degradation (carbohydrate metabolism) in Brucella abortus biovar 1 (strain 9-941).
